CTP biosynthesis via de novo pathway in Vibrio cholerae serotype O1 (strain ATCC 39541 / Classical Ogawa 395 / O395)

Class: Pyrimidine metabolism

Sub-pathway: UDP from UMP (UMPK route)
Step 1 of 1: Uridylate kinase, gene pyrH (VC0395_A1849), UniProt A5F619, EC 2.7.4.22
  UMP + ATP = UDP + ADP [RHEA:24400]
  Regulation: Allosterically activated by GTP. Inhibited by UTP.
  Location: Cytoplasm
  Function: Catalyzes the reversible phosphorylation of UMP to UDP.
  Evidence for the pathway: by sequence model

Sub-pathway: CTP from UDP
Step 2 of 2: CTP synthase, gene pyrG (VC0395_A2026), UniProt A5F5I4, EC 6.3.4.2
  UTP + L-glutamine + ATP + H2O = CTP + L-glutamate + ADP + phosphate + 2 H(+) [RHEA:26426]
  L-glutamine + H2O = L-glutamate + NH4(+) [RHEA:15889]
  UTP + NH4(+) + ATP = CTP + ADP + phosphate + 2 H(+) [RHEA:16597]
  Regulation: Allosterically activated by GTP, when glutamine is the substrate; GTP has no effect on the reaction when ammonia is the substrate. The allosteric effector GTP functions by stabilizing the protein conformation that binds the tetrahedral intermediate(s) formed during glutamine hydrolysis. Inhibited by the product CTP, via allosteric rather than competitive inhibition.
  Evidence for the pathway: by sequence model
